Glycolate
KEGG compound C00160
Also called: Glycolic acid; Hydroxyacetic acid

Properties
  Formula: C2H4O3
  Exact mass: 76.0160
  Mol weight: 76.05

Reactions
  Glycolate + NADP+ <=> Glyoxylate + NADPH + H+ (R00465, EC 1.1.1.79)
  Glycolate + Oxygen <=> Glyoxylate + Hydrogen peroxide (R00475, EC 1.1.3.15)
  Glycolate + Acceptor <=> Glyoxylate + Reduced acceptor (R00476, EC 1.1.99.14)
  Glycolate + NAD+ <=> Glyoxylate + NADH + H+ (R00717, EC 1.1.1.26, 1.1.1.29)
  Glycolaldehyde + NAD+ + H2O <=> Glycolate + NADH + H+ (R01333, EC 1.2.1.21)
  2-Phosphoglycolate + H2O <=> Glycolate + Orthophosphate (R01334, EC 3.1.3.18)
  Glycolate + Pyruvate <=> 5-Hydroxy-2,4-dioxopentanoate + H2O (R01335, EC 3.7.1.-)
  Carboxymethyloxysuccinate <=> Fumarate + Glycolate (R01336, EC 4.2.99.12)
  Haloacetate + H2O <=> Glycolate + Halide (R02336, EC 3.8.1.3)
  Hydrofluoric acid + Glycolate <=> Fluoroacetate + H2O (R02857, EC 3.8.1.3)
  Chloroacetic acid + H2O <=> Glycolate + Hydrochloric acid (R05287, EC 3.8.1.2, 3.8.1.3)
  3-Oxoisoapionate 4-phosphate + H2O <=> Glycolate + 3-Phospho-D-glycerate (R12802, EC 3.7.1.28)

Pathways
  Chlorocyclohexane and chlorobenzene degradation (map00361)
  Chloroalkane and chloroalkene degradation (map00625)
  Glyoxylate and dicarboxylate metabolism (map00630)
  Metabolic pathways (map01100)
  Biosynthesis of secondary metabolites (map01110)
  Microbial metabolism in diverse environments (map01120)
  Carbon metabolism (map01200)

Modules
  Photorespiration (M00532)

Cross-references
  CAS: 79-14-1
  PubChem: 3460
  ChEBI: 17497 29805
  KNApSAcK: C00007461
  PDB-CCD: GOA[PDBj]
  J-GLOBAL: J1.494J
